two-component system, OmpR family, response regulator Irr
KEGG ortholog K18987
Symbol: irr

Pathways
Two-component system (map02020)

Functional classification
KEGG Orthology (KO) > Brite Hierarchies > Protein families: signaling and cellular processes > Two-component system
Two-component system > OmpR family > Ihk-Irr (virulence regulation)

Cross-references
COG: COG0745 COG0784
GO: 0000156

References
Voyich JM et al. Genome-wide protective response used by group A Streptococcus to evade destruction by human polymorphonuclear leukocytes. Proc Natl Acad Sci U S A 100:1996-2001 (2003) doi:10.1073/pnas.0337370100
Han H et al. The two-component system Ihk/Irr contributes to the virulence of Streptococcus suis serotype 2 strain 05ZYH33 through alteration of the bacterial cell metabolism. Microbiology 158:1852-66 (2012) doi:10.1099/mic.0.057448-0
